ACAP1-CLTC-SLC2A4 complex
Homo sapiens, CORUM

The results suggested that ACAP1 acted like AP adaptors in bridging an interaction between cargo tails and clathrin triskelion.

Synonyms: ACAP1-CHC-Glut4 complex
Functions: endocytic recycling
Cell line: differentiated 3T3-L1 cells
Purification: coimmunoprecipitation
Reference: PMID 17664335

Subunits (3):
- ACAP1 (ArfGAP with coiled-coil, ankyrin repeat and PH domains 1): Arf-GAP with coiled-coil, ANK repeat and PH domain-containing protein 1
- CLTC (clathrin heavy chain): Clathrin heavy chain 1
- SLC2A4 (solute carrier family 2 member 4): Solute carrier family 2, facilitated glucose transporter member 4
